Pathway figure: Rebirth of the contact pathway: a new therapeutic target
Paper: The rebirth of the contact pathway: a new therapeutic target. Priyanka Srivastava, et al. Curr Opin Hematol. ;27(5):311-319. PMC7596882, F2

Caption: Mechanisms of action of drugs targeting contact activation. Blue figures represent factor XI and factor XIa, and green figures represent factor XII and factor XIIa. The catalytic domains of factor XII and factor XI are indicated by CD, and the serine protease active sites of factor XIIa and factor XIa are indicated by AS. The red T-bars indicate the parts of the molecule with which individual drugs interact. In the case of the antisense oligonucleotide, the drug targets factor XI mRNA in hepatocytes, reducing production of factor XI protein. GAG, glycosaminoglycan; SMI, small molecule inhibitor; MAb, monoclonal antibody. Drugs marked by an asterisk (*) are being studied in phase II trials.
